MNXR168030: aclacinomycin-T 2-deoxy-L-fucose transferase

Reaction: aclacinomycin S + dTDP-2-deoxy-beta-L-fucose = 2-deoxy-alpha-L-fucosylaclacinomycin S + dTDP + H(+)
Mass and charge balanced.
Compounds:
- aclacinomycin S (MNXM10560; chebi:78303), C36H45NO13, charge 0, SMILES CC[C@@]1(O)C[C@H](O[C@H]2C[C@H]([NH+](C)C)[C@H](O[C@H]3C[C@H](O)[C@H](O)[C@H](C)O3)[C@H](C)O2)C2=C(C=C3C(=O)C4=C(C(=O)C3=C2[O-])C(O)=CC=C4)[C@H]1C(=O)OC
- dTDP-2-deoxy-beta-L-fucose (MNXM17437; chebi:78302), C16H24N2O14P2, charge -2, SMILES CC1=CN([C@H]2C[C@H](O)[C@@H](COP(=O)([O-])OP(=O)([O-])O[C@@H]3C[C@H](O)[C@H](O)[C@H](C)O3)O2)C(=O)NC1=O
- 2-deoxy-alpha-L-fucosylaclacinomycin S (MNXM146891; chebi:78378), C42H55NO16, charge 0, SMILES CC[C@@]1(O)C[C@H](O[C@H]2C[C@H]([NH+](C)C)[C@H](O[C@H]3C[C@H](O)[C@H](O[C@H]4C[C@H](O)[C@H](O)[C@H](C)O4)[C@H](C)O3)[C@H](C)O2)C2=C(C=C3C(=O)C4=C(C(=O)C3=C2[O-])C(O)=CC=C4)[C@H]1C(=O)OC
- dTDP (MNXM152; chebi:58369), C10H13N2O11P2, charge -3, SMILES CC1=CN([C@H]2C[C@H](O)[C@@H](COP(=O)([O-])OP(=O)([O-])[O-])O2)C(=O)NC1=O
- H(+) (MNXM1; mnx:PROTON), H, charge 1, SMILES [H+]
EC numbers: 2.4.1.327 (aclacinomycin-T 2-deoxy-L-fucose transferase)

The same reaction in each source database:
- Rhea 41652: dTDP-2-deoxy-beta-L-fucose + aclacinomycin S = 2-deoxy-alpha-L-fucosylaclacinomycin S + dTDP + H(+)
